cd4-1 (ZFIN:ZDB-GENE-100922-280)
Organism: Danio rerio
Type: Gene Ontology causal activity model

Other statements:
- cd4-1 (located in cell surface) [PMID 26083432]